Organism: Homo sapiens

Regulation collected from pathway and interaction resources:
1. MYC (Myc proto-oncogene protein) activates [this gene product] [SPIKE; PMID 17093053]
2. Binding partners, no direction known: AATF [HPRD, SPIKE; PMID 15231747, 16189514]; APLP1 [HPRD, SPIKE; PMID 16169070]; ARHGAP18 [HPRD, SPIKE; PMID 15231747, 17145710]; DNM2 [HPRD, SPIKE; PMID 15231747, 17145710]; DYNLRB1 [HPRD, SPIKE; PMID 15231747, 16189514]; EIF3G [HPRD, SPIKE; PMID 15231747, 16189514]; ERG28 [HPRD, SPIKE; PMID 16169070]; EXOSC10 [HINT, HPRD, IntAct, SPIKE; PMID 16396833, 17412707, 33961781, 15231747, 17145710]; EXOSC2 [HINT, HPRD, IntAct; PMID 16396833, 26496610, 28877463, 33961781, 11719186]; EXOSC4 [HINT, HPRD; PMID 20531386, 26496610, 28877463, 33961781, 11719186]; EXOSC5 [HINT, HPRD; PMID 26496610, 28877463, 29906447, 33961781, 11719186]; EXOSC6 [HINT, HPRD; PMID 28877463, 33961781, 11719186]; EXOSC7 [HINT, HPRD; PMID 28877463, 33961781, 11719186]; EXOSC8 [HINT, HPRD; PMID 28877463, 33961781, 11719186]; EXOSC9 [HINT, HPRD; PMID 26496610, 28877463, 33961781, 11719186]; FTL [HPRD, SPIKE; PMID 15231747, 16189514]; GDF9 [HPRD, SPIKE; PMID 16169070]; KNSTRN [HPRD, SPIKE; PMID 15231747, 17145710]; LIN7A [BioGRID, HPRD; PMID 11311936, 10753959]; LRIF1 [HPRD, SPIKE; PMID 16169070]; MTREX [HINT, HPRD, IntAct, SPIKE; PMID 17412707, 29906447, 33961781, 11719186, 15231747, 17145710]; PARN [HPRD, SPIKE; PMID 15231747, 17145710]; RPS20 [HPRD, SPIKE; PMID 15231747, 17145710]; SMARCA4 [HPRD, SPIKE; PMID 15231747]; SNX9 [HPRD, SPIKE; PMID 15231747, 16189514]; THOP1 [HPRD, SPIKE; PMID 15231747, 16189514]; TLE1 [HPRD, SPIKE; PMID 16169070]; TP53 [HPRD, SPIKE; PMID 16169070, 16713569]; UNC119 [HPRD, SPIKE; PMID 16169070]; ZHX1 [HPRD, SPIKE; PMID 16169070, 16713569]

Intercellular roles and location: intracellular

Target: MPHOSPH6
Identifier: Q99547
Protein name: M-phase phosphoprotein 6